p-hydroxycinnamaldehyde
Mus musculus, Comparative Toxicogenomics Database, MeSH C117045

P-hydroxycinnamaldehyde binds to protein:
- Lrp1 (PMID 20933287)

Interactions in context:
- p-hydroxycinnamaldehyde inhibits the reaction [lipopolysaccharide, Escherichia coli O111 B4 results in increased expression of IL1B mRNA] (PMID 20933287)
- p-hydroxycinnamaldehyde inhibits the reaction [lipopolysaccharide, Escherichia coli O111 B4 results in increased phosphorylation of MAPK1 protein] (PMID 20933287)
- p-hydroxycinnamaldehyde inhibits the reaction [lipopolysaccharide, Escherichia coli O111 B4 results in increased phosphorylation of MAPK3 protein] (PMID 20933287)
- p-hydroxycinnamaldehyde inhibits the reaction [lipopolysaccharide, Escherichia coli O111 B4 results in increased phosphorylation of MAPK8 protein] (PMID 20933287)
- p-hydroxycinnamaldehyde inhibits the reaction [lipopolysaccharide, Escherichia coli O111 B4 results in increased expression of NOS2 mRNA] (PMID 20933287)
- p-hydroxycinnamaldehyde inhibits the reaction [lipopolysaccharide, Escherichia coli O111 B4 results in increased expression of TNF mRNA] (PMID 20933287)
- p-hydroxycinnamaldehyde inhibits the reaction [lipopolysaccharide, Escherichia coli O111 B4 results in increased secretion of TNF protein] (PMID 20933287)
